WormPaths: Caenorhabditis elegans metabolic pathway annotation and visualization
WormPaths: Caenorhabditis elegans metabolic pathway annotation and visualization. Melissa D Walker, et al. Genetics. 2021 Sep;219(1):iyab089. PMC8864737, F2

WormPaths examples. (A) WormPaths map of glycolysis/gluconeogenesis. (B) The key to the reactions, metabolite transportability, and number of pathway connections that appears on the WormPaths website. (C) An example of a web pop-up window from glycolysis/gluconeogenesis that shows the metabolite structure of beta-D-glucose 6-phosphate upon hovering the cursor over g6p-B. (D) Example of a literature-curated reaction highlighted in the gray box.

Possible Homo sapiens genes, matched automatically to the figure's text: VV, FBP1, AMH, PGK1, AIP, ART1, PDHA1, FAT3, FAT1, IDH1, PCK1
